Organism: Mycobacteriaceae
Source: RegPrecise 3
Regulator type: Transcription factor
Genomes: Mycobacterium tuberculosis H37Rv (10 genes); Mycobacterium sp. JLS (2 genes); Mycobacterium smegmatis str. MC2 155 (2 genes); Mycobacterium vanbaalenii PYR-1 (2 genes); Mycobacterium abscessus ATCC 19977 (2 genes)
Most common sites: GGTGTCGGTCTGACCACTTGA, CTAACTGGTCAGACCACTTGA, ACCACTGGTAAGACCACTTGA, CACACTGGTCTGACCACTTGA, TAAATTGGTCAGACCACTAGA

Regulated gene orthologs, most conserved first:
- mce2R (Putative transcriptional regulator, GntR family): 5 of 5 genomes (Rv0586, Mjls_2757, MSMEG_3527, Mvan_2942, MAB_3018)
- fah (Fatty acid hydroxylase FAH1P): 4 of 5 genomes (Mjls_2758, MSMEG_3529, Mvan_2943, MAB_3019)
- yrbE2A (hypothetical protein Rv0587): 1 of 5 genomes (Rv0587)
- yrbE2B (hypothetical protein Rv0588): 1 of 5 genomes (Rv0588)
- mce2A (MCE-family protein Mce2A): 1 of 5 genomes (Rv0589)
- mce2B (virulence factor mce family protein): 1 of 5 genomes (Rv0590)
- mce2C (Virulence factor mce family protein): 1 of 5 genomes (Rv0591)
- mce2D (virulence factor mce family protein): 1 of 5 genomes (Rv0592)
- lprL (virulence factor Mce family protein): 1 of 5 genomes (Rv0593)
- mce2F (virulence factor mce family protein): 1 of 5 genomes (Rv0594)

Regulog: Mce2R - Mycobacteriaceae
Biological process: Fatty acid metabolism
Regulator family: GntR/Others
